ZBED1: pathway-derived functional interactions
Reactome functional interaction network. Organism: Homo sapiens.

ZBED1 acts on [catalysis] CHD3, SUMO1, UBE2I.